LGR5+LRP5
Organism: Homo sapiens
Identifier: complex of O75197_O75473

Regulation collected from pathway and interaction resources:
1. RSPO4 (R-spondin-4) acts on LGR5+LRP5 [Cellinker; PMID 21727895]

Intercellular roles and location: cell surface, extracellular, plasma membrane, plasma membrane transmembrane, receptor, transmembrane